OIP5: innate immunity interactions
Curated in InnateDB. Organism: Homo sapiens.

FOXJ1 interacts with OIP5 (physical association). two hybrid, PMID 21988832